A KEGG ortholog group

Functional classification:
* KEGG Orthology (KO) > Not Included in Pathway or Brite > Unclassified: signaling and cellular processes > Structural proteins

Name of this ortholog: AI-2 transport protein TqsA
KEGG ortholog K11744
Symbol: tqsA

Genes in model organisms:
* Escherichia coli K-12 MG1655: tqsA

Cross-references:
* COG: COG0628

References:
* Herzberg M et al. YdgG (TqsA) controls biofilm formation in Escherichia coli K-12 through autoinducer 2 transport. J Bacteriol 188:587-98 (2006) PMID:16385049
